# mmu-let-7c-5p

Organism: Mus musculus
Source: miRTarBase
Content: experimentally tested microRNA to target interactions; genes are those of the organism named

Repressed targets with strong evidence (5):
- Ezh2 (enhancer of zeste 2 polycomb repressive complex 2 subunit): Luciferase reporter assay, qRT-PCR, Western blot; PMID 24365598
- Lin28a (lin-28 homolog A): Microarray, qRT-PCR, Western blot; PMID 20054295
- Myc (Myc proto-oncogene, bHLH transcription factor): Luciferase reporter assay, Microarray, qRT-PCR;Other; Luciferase reporter assay, Microarray, qRT-PCR, Western blot, Other, qRT-PCR;Other; PMID 17438130, 20054295
- Mycn (Mycn proto-oncogene, bHLH transcription factor): Luciferase reporter assay, Microarray, qRT-PCR, Western blot, Immunohistochemistry (site TACCTC, TAACGC); PMID 20054295
- Sall4 (spalt like transcription factor 4): Luciferase reporter assay, Microarray, qRT-PCR, Western blot, Immunohistochemistry (site TACCTC, TAACGC); PMID 20054295

Weak evidence from HITS-CLIP, PMID 21258322 (9):
Apc2, Zfp444, Atp2b2, Nup214, Armc2, Ifnar1, Gnl3l, Tnfrsf26, Cts8

Weak evidence from HITS-CLIP, PMID 23142080 (1):
Meis2

Weak evidence from HITS-CLIP, PMID 23597149 (3):
- Nf2 (neurofibromin 2)
- Mup17 (major urinary protein 17)
- Mup11 (major urinary protein 11)

Weak evidence from HITS-CLIP, PMID 25083871 (3):
Fbxl14 Lins1 Msi2
